Pathway figure: Two branches of pathway upstream of mTORC1
Paper: dRAGging Amino Acid-mTORC1 Signaling by SH3BP4. Young-Mi Kim, et al. Mol Cells. 2013 Jan 31;35(1):1-6. PMC3887856, F1
Text mining of the figure suggests these Homo sapiens genes: IGF1, SLC3A2, SLC7A5, SLC1A5, IRS1, DEPTOR, PTEN, TSC2, TSC1, SH3BP4, MAP4K3, RHEB

Caption: Two branches of pathway upstream of mTORC1. Insulin/IGF1-regulated pathway and amino acid-regulated pathway. The leucine influx mediated by the amino acid transporters, such as SLC1A5 and SLC7A5/SLC3A2, is described in a previous study (). Rag GTPase complex is in association with Ragulator and v-ATPase on the lysosomes. mTORC1 contains raptor, GβL, pras40, deptor and mTOR itself. Rag GTPase complex consists of RagA or RagB and RagC or RagD. Ragulator consists of MP1, p14, p18, HBXIP, and C7orf59.
